AGR2: pathway-derived functional interactions
Reactome functional interaction network. Organism: Homo sapiens.

AGR2 is acted on by [expression control] BCL11A, MEF2A, MEF2C, NFKB1, RAD21, SPI1, STAT3.